# acetaldehyde dehydrogenase (acetylating)
EC 1.2.1.10
Class: Oxidoreductases > Acting on the aldehyde or oxo group of donors > With NAD+ or NADP+ as acceptor
Systematic name: acetaldehyde:NAD+ oxidoreductase (CoA-acetylating)
Also called: aldehyde dehydrogenase (acylating); ADA; acylating acetaldehyde dehyrogenase; DmpF; BphJ

[Reaction]
* acetaldehyde + CoA + NAD+ = acetyl-CoA + NADH + H+

[Reactions in KEGG]
* Butanal + CoA + NAD+ <=> Butanoyl-CoA + NADH + H+ (R01172)
* Acetaldehyde + CoA + NAD+ <=> Acetyl-CoA + NADH + H+ (R00228)

[Substrates]
* acetaldehyde; CoA; NAD+

[Products]
* acetyl-CoA; NADH; H+

[Pathways]
* Phenylalanine metabolism (map00360)
* Benzoate degradation (map00362)
* Pyruvate metabolism (map00620)
* Dioxin degradation (map00621)
* Xylene degradation (map00622)
* Butanoate metabolism (map00650)
* Metabolic pathways (map01100)
* Microbial metabolism in diverse environments (map01120)

[Comment]
* Also acts, more slowly, on glycolaldehyde, propanal and butanal. In several bacterial species this enzyme forms a bifunctional complex with EC 4.1.3.39, 4-hydroxy-2-oxovalerate aldolase. The enzymes from the bacteria Burkholderia xenovorans and Thermus thermophilus also perform the reaction of EC 1.2.1.87, propanal dehydrogenase (propanoylating). Involved in the meta-cleavage pathway for the degradation of phenols, methylphenols and catechols. NADP+ can replace NAD+ but the rate of reaction is much slower [3].

[Orthologs]
* acetaldehyde dehydrogenase / alcohol dehydrogenase (adhE, K04072): E. coli adhE
* acetaldehyde dehydrogenase (mhpF, K04073): E. coli mhpF
* acetaldehyde dehydrogenase (acetylating) (K00132)
* acetaldehyde/propanal dehydrogenase (bphJ, xylQ, K18366)

[History]
* EC 1.2.1.10 created 1961, modified 2006, modified 2011

[References]
* BURTON RM and STADTMAN ER. The oxidation of acetaldehyde to acetyl coenzyme A. J Biol Chem 202:873-90 (1953) PMID:13061511
* Smith LT and Kaplan NO. Purification, properties, and kinetic mechanism of coenzyme A-linked aldehyde dehydrogenase from Clostridium kluyveri. Arch Biochem Biophys 203:663-75 (1980) PMID:7458347
* Powlowski J et al. Purification and properties of the physically associated meta-cleavage pathway enzymes 4-hydroxy-2-ketovalerate aldolase and aldehyde dehydrogenase (acylating) from Pseudomonas sp. strain CF600. J Bacteriol 175:377-85 (1993) PMID:8419288
* Baker P et al. Characterization of an aldolase-dehydrogenase complex that exhibits substrate channeling in the polychlorinated biphenyls degradation pathway. Biochemistry 48:6551-8 (2009) PMID:19476337
* Baker P et al. Protein-protein interactions and substrate channeling in orthologous and chimeric aldolase-dehydrogenase complexes. Biochemistry 51:1942-52 (2012) PMID:22316175
